Text mining of the figure suggests these Homo sapiens genes: IRS1, PTEN, MST1

Caption: PHLPP (center) directly dephosphorylates and inactivates AKT, PKC, and S6K, at their hydrophobic phosphorylation motif (green circle) thus opposing cell survival and growth signals, and directly dephosphorylates and activates Mst1 at an inhibitory site (red circle), thus promoting pro-apoptotic signals. Indicated are two negative feedback loops which control the steady-state levels of PHLPP: high AKT activity up regulates PHLPP levels by suppressing GSK-3-dependent degradation, and high S6K activity up regulates PHLPP expression. Note that targeting the PI3 kinase pathway within these feedback loops will have the consequence of decreasing PHLPP levels, thus promoting pro-survival pathways mediated by PKC and inhibiting pro-apoptotic pathways mediated by Mst1. The lipid phosphatase PTEN opposes the lipid kinase phosphatidylinositol 3 kinase (PI3K) by dephosphorylating PIP3 and the lipid kinase DG kinase opposes phospholipase C by phosphorylating DG. Scaffolds play an essential role in controlling substrate specificity of PHLPP and are indicated in grey. Also shown is the negative feedback loop from S6K to the scaffold IRS-1, which dampens PI3K activation and hence AKT activation (see also). Inset shows conserved domain structure of mammalian PHLPP family members showing PH domain (cyan), Leucine-rich repeats (LRR; orange), PP2C domain (green), and C-terminal PDZ-binding motif (pink); PHLPP1β and PHLPP2 also have a predicted RA domain preceding the PH domain (not shown).
Paper: Turning Off AKT: PHLPP as a Drug Target. Alexandra C. Newton, et al. Annu Rev Pharmacol Toxicol. ;54:537-558. PMC4082184, F2
Pathway figure: Turning Off AKT: PHLPP as a Drug Target
